MNXR175248: carboxylic acid-CoA ligase (GDP-forming)

Reaction: GDP + ACYL-COA + phosphate = GTP + Carboxylates + CoA
Not balanced or not checked.
Compounds:
- GDP (MNXM1103285; chebi:58189), C10H12N5O11P2, charge -3, SMILES NC1=NC2=C(N=CN2[C@@H]2O[C@H](COP(=O)([O-])OP(=O)([O-])[O-])[C@@H](O)[C@H]2O)C(=O)N1
- ACYL-COA (MNXM491059; seedM:cpd22234), C22H31N7O17P3S*, charge -4, SMILES [*]C(=O)SCCNC(=O)CCNC(=O)[C@H](O)C(C)(C)COP(=O)([O-])OP(=O)([O-])OC[C@H]1O[C@@H](N2C=NC3=C(N)N=CN=C32)[C@H](O)[C@@H]1OP(=O)([O-])[O-]
- phosphate (MNXM9; chebi:43474), HO4P, charge -2, SMILES [H]OP(=O)([O-])[O-]
- GTP (MNXM1103553; chebi:37565), C10H12N5O14P3, charge -4, SMILES NC1=NC2=C(N=CN2[C@@H]2O[C@H](COP(=O)([O-])OP(=O)([O-])OP(=O)([O-])[O-])[C@@H](O)[C@H]2O)C(=O)N1
- Carboxylates (MNXM496984; seedM:cpd26675), CHO2*, charge 0, SMILES [*]C(=O)O[H]
- CoA (MNXM727276; chebi:57287), C21H32N7O16P3S, charge -4, SMILES CC(C)(COP(=O)([O-])OP(=O)([O-])OC[C@H]1O[C@@H](N2C=NC3=C2N=CN=C3N)[C@H](O)[C@@H]1OP(=O)([O-])[O-])[C@@H](O)C(=O)NCCC(=O)NCCS
EC numbers: 6.2.1.10 (acid--CoA ligase (GDP-forming))

The same reaction in each source database:
- ModelSEED rxn19036 (carboxylic acid-CoA ligase (GDP-forming); ACID--COA-LIGASE-GDP-FORMING-RXN.c; acyl coenzyme A synthetase (guanosine diphosphate forming); acyl-CoA synthetase (GDP-forming); carboxylic acid:CoA ligase (GDP-forming)): CoA + GTP + Carboxylates = Phosphate + GDP + ACYL-COA
